MNXR111413: R07828

Reaction: cyclopropanecarboxylic acid (MNXM11232) + 3 H(+) (MNXM1) + ATP (MNXM3) + CoA (MNXM727276) = ADP (MNXM40333) + Cyclopropanecarboxyl-CoA (MNXM739696) + phosphate (MNXM9)
Mass and charge balanced.
Compounds:
- cyclopropanecarboxylic acid (MNXM11232; chebi:23500), C4H6O2, charge 0, SMILES O=C(O)C1CC1
- H(+) (MNXM1; mnx:PROTON), H, charge 1, SMILES [H+]
- ATP (MNXM3; chebi:30616), C10H12N5O13P3, charge -4, SMILES NC1=NC=NC2=C1N=CN2[C@@H]1O[C@H](COP(=O)([O-])OP(=O)([O-])OP(=O)([O-])[O-])[C@@H](O)[C@H]1O
- CoA (MNXM727276; chebi:57287), C21H32N7O16P3S, charge -4, SMILES CC(C)(COP(=O)([O-])OP(=O)([O-])OC[C@H]1O[C@@H](N2C=NC3=C2N=CN=C3N)[C@H](O)[C@@H]1OP(=O)([O-])[O-])[C@@H](O)C(=O)NCCC(=O)NCCS
- ADP (MNXM40333; chebi:456216), C10H12N5O10P2, charge -3, SMILES NC1=NC=NC2=C1N=CN2[C@@H]1O[C@H](COP(=O)([O-])OP(=O)([O-])[O-])[C@@H](O)[C@H]1O
- Cyclopropanecarboxyl-CoA (MNXM739696; keggC:C16268), C25H40N7O17P3S, charge 0, SMILES CC(C)(COP(=O)(O)OP(=O)(O)OC[C@H]1O[C@@H](N2C=NC3=C2N=CN=C3N)[C@H](O)[C@@H]1OP(=O)(O)O)[C@@H](O)C(=O)NCCC(=O)NCCSC(=O)C1CC1
- phosphate (MNXM9; chebi:43474), HO4P, charge -2, SMILES [H]OP(=O)([O-])[O-]
EC numbers: 6.2.1.-

The same reaction in each source database:
- KEGG R07828: Cyclopropanecarboxylate + CoA + ATP <=> Cyclopropanecarboxyl-CoA + ADP + Orthophosphate
- ModelSEED rxn07619 (R07828): ATP + CoA + Cyclopropanecarboxylate = ADP + Phosphate + Cyclopropanecarboxyl-CoA
